Regulatory effect of NO, H2S, and S-nitrosothiols on vascular tone
Interaction of Hydrogen Sulfide with Nitric Oxide in the Cardiovascular System. B. V. Nagpure, et al. Oxid Med Cell Longev. 2016;2016:6904327. PMC4657111, F5

Regulatory effect of NO, H2S, and S-nitrosothiols on vascular tone. Depending upon the concentration, H2S exerts biphasic response on vascular tone. At high concentration (NaHS > 100 μM), H2S acts as a potent vasodilator by opening of KATP and KV channels, downregulating ATP levels and cellular metabolism, regulating intracellular pH and release of endothelium-derived hyperpolarizing factor (EDHF). At low concentration (NaHS < 100 μM), however, H2S acts as a vasoconstrictor by inhibiting eNOS-derived NO production and intracellular cAMP pathway. NO, by itself, is a strong vasodilator. Acting via cGMP-PKG pathway, it stimulates opening of KATP and ATP-sensitive potassium channels. It also increases Ca2+ reuptake by endoplasmic reticulum and thus decreases intracellular Ca2+ levels resulting in less contraction. NO signaling is also stimulated by high concentration of H2S, contributing to its vasodilatory effect. S-nitrothiols, derived from interplay between NO and H2S, act as vasodilators mainly via NO signaling.

Possible Homo sapiens genes, matched automatically to the figure's text: KY, NOS3, PRKG1, GC, CA2
